Biosynthetic pathway of Raf and Sta in Plants
Molecular cloning of AtRS4, a seed specific multifunctional RFO synthase/galactosylhydrolase in Arabidopsis thaliana. Roman Gangl, et al. Front Plant Sci. 2015;6:789. PMC4587089, F1

Biosynthetic pathway of Raf and Sta in Plants. Sta biosynthesis is initiated by galactinol synthase (GolS) (1). Biosynthesis of Sta proceeds by stepwise transfer of galactosyl units involving raffinose synthase (RafS) (2) and stachyose synthase (StaS) (3).
